A compound

Properties:
- Formula: C17H26O4
- Exact mass: 294.1831
- Mol weight: 294.39

Classification:
- Phytochemical compounds > Terpenoids > Sesquiterpenoids (C15) > Others

Name of this compound: Phytuberin
KEGG compound C09709

Cross-references:
- CAS: 37209-50-0
- PubChem: 11898
- ChEBI: 8196
- KNApSAcK: C00003172
- J-GLOBAL: J18.390C
